vitexin
Mus musculus, Comparative Toxicogenomics Database, MeSH C032731

Vitexin results in increased expression of mRNA:
- Abca1, Apoe, Dhcr24, Nr1h3 (PMID 29545167)

Interactions in context:
- vitexin inhibits the reaction [APP protein modified form results in decreased abundance of Glutathione] (PMID 29545167)
- vitexin inhibits the reaction [APP protein modified form results in decreased expression of BCL2 protein] (PMID 29545167)
- vitexin inhibits the reaction [APP protein modified form results in decreased expression of HMOX1 mRNA] (PMID 29545167)
- vitexin inhibits the reaction [APP protein modified form results in decreased expression of HSPA5 mRNA] (PMID 29545167)
- vitexin inhibits the reaction [APP protein modified form results in decreased expression of NFE2L2 mRNA] (PMID 29545167)
- vitexin inhibits the reaction [APP protein modified form results in increased abundance of Malondialdehyde] (PMID 29545167)
- vitexin inhibits the reaction [APP protein modified form results in increased abundance of Reactive Nitrogen Species] (PMID 29545167)
- vitexin inhibits the reaction [APP protein modified form results in increased abundance of Reactive Oxygen Species] (PMID 29545167)
- vitexin inhibits the reaction [APP protein modified form results in increased activity of CASP3 protein] (PMID 29545167)
- vitexin inhibits the reaction [APP protein modified form results in increased expression of BAX protein] (PMID 29545167)
- vitexin inhibits the reaction [APP protein modified form results in increased expression of DDIT3 mRNA] (PMID 29545167)
- vitexin inhibits the reaction [APP protein modified form results in increased expression of PPID mRNA] (PMID 29545167)
- vitexin inhibits the reaction [Streptozocin results in decreased expression of FSHB protein] (PMID 30365938)
- vitexin inhibits the reaction [Streptozocin results in decreased expression of LHB protein] (PMID 30365938)

Effects on cell and tissue processes:
- vitexin inhibits the reaction [Streptozocin results in increased cell death], in Epididymis, Spermatozoa (PMID 30365938)
- vitexin affects lipid homeostasis, in Neural Stem Cells, Cell Line, Tumor (PMID 29545167)
- vitexin inhibits the reaction [Streptozocin affects organelle organization], in Sertoli Cells, Mitochondria (PMID 30365938)
- vitexin inhibits the reaction [Streptozocin affects organelle organization], in Sertoli Cells, Endoplasmic Reticulum (PMID 30365938)
- vitexin inhibits the reaction [Streptozocin affects organelle organization], in Sertoli Cells, Cell Nucleus (PMID 30365938)
- vitexin inhibits the reaction [Streptozocin affects organelle organization], in Leydig Cells, Mitochondria (PMID 30365938)
- vitexin inhibits the reaction [Streptozocin affects organelle organization], in Leydig Cells, Endoplasmic Reticulum (PMID 30365938)
- vitexin inhibits the reaction [APP protein modified form results in increased positive regulation of neuron apoptotic process], in Neural Stem Cells, Cell Line, Tumor (PMID 29545167)
- vitexin inhibits the reaction [APP protein modified form results in increased positive regulation of protein homooligomerization], in Neural Stem Cells, Cell Line, Tumor (PMID 29545167)
- vitexin inhibits the reaction [APP protein modified form results in increased protein oxidation], in Neural Stem Cells, Cell Line, Tumor (PMID 29545167)
- vitexin inhibits the reaction [Streptozocin results in decreased sperm motility], in Epididymis (PMID 30365938)
- vitexin inhibits the reaction [Streptozocin results in decreased testosterone biosynthetic process], in Serum (PMID 30365938)
